Pathway: lipid IV(A) biosynthesis
Organism: Enterobacter sp. (strain 638)

Class: Glycolipid biosynthesis

Sub-pathway: lipid IV(A) from (3R)-3-hydroxytetradecanoyl-[acyl-carrier-protein] and UDP-N-acetyl-alpha-D-glucosamine
Step 1 of 6: Acyl-[acyl-carrier-protein]--UDP-N-acetylglucosamine O-acyltransferase, gene lpxA (Ent638_0719), UniProt A4W6S6, EC 2.3.1.129
  a (3R)-hydroxyacyl-[ACP] + UDP-N-acetyl-alpha-D-glucosamine = a UDP-3-O-[(3R)-3-hydroxyacyl]-N-acetyl-alpha-D-glucosamine + holo-[ACP] [RHEA:67812]
  Location: Cytoplasm
  Function: Involved in the biosynthesis of lipid A, a phosphorylated glycolipid that anchors the lipopolysaccharide to the outer membrane of the cell.
  Evidence for the pathway: by sequence model
Step 2 of 6: UDP-3-O-acyl-N-acetylglucosamine deacetylase, gene lpxC (Ent638_0642), UniProt A4W6J9, EC 3.5.1.108
  a UDP-3-O-[(3R)-3-hydroxyacyl]-N-acetyl-alpha-D-glucosamine + H2O = a UDP-3-O-[(3R)-3-hydroxyacyl]-alpha-D-glucosamine + acetate [RHEA:67816]
  Cofactors: Zn(2+)
  Function: Catalyzes the hydrolysis of UDP-3-O-myristoyl-N-acetylglucosamine to form UDP-3-O-myristoylglucosamine and acetate, the committed step in lipid A biosynthesis.
  Evidence for the pathway: by sequence model
Step 4 of 6: UDP-2,3-diacylglucosamine hydrolase, gene lpxH (Ent638_0978), UniProt A4W7I2, EC 3.6.1.54
  UDP-2-N,3-O-bis[(3R)-3-hydroxytetradecanoyl]-alpha-D-glucosamine + H2O = 2-N,3-O-bis[(3R)-3-hydroxytetradecanoyl]-alpha-D-glucosaminyl 1-phosphate + UMP + 2 H(+) [RHEA:25213]
  Cofactors: Mn(2+)
  Location: Cell inner membrane; Peripheral membrane protein; Cytoplasmic side
  Function: Hydrolyzes the pyrophosphate bond of UDP-2,3-diacylglucosamine to yield 2,3-diacylglucosamine 1-phosphate (lipid X) and UMP by catalyzing the attack of water at the alpha-P atom. Involved in the biosynthesis of lipid A, a phosphorylated glycolipid that anchors the lipopolysaccharide to the outer membrane of the cell.
  Evidence for the pathway: by sequence model
Step 5 of 6: Lipid-A-disaccharide synthase, gene lpxB (Ent638_0720), UniProt A4W6S7, EC 2.4.1.182
  2-N,3-O-bis[(3R)-3-hydroxytetradecanoyl]-alpha-D-glucosaminyl 1-phosphate + UDP-2-N,3-O-bis[(3R)-3-hydroxytetradecanoyl]-alpha-D-glucosamine = lipid A disaccharide (E. coli) + UDP + H(+) [RHEA:22668]
  a lipid X + a UDP-2-N,3-O-bis[(3R)-3-hydroxyacyl]-alpha-D-glucosamine = a lipid A disaccharide + UDP + H(+) [RHEA:67828]
  Evidence for the pathway: by sequence model
Step 6 of 6: Tetraacyldisaccharide 4'-kinase, gene lpxK (Ent638_1434), UniProt A4W8T4, EC 2.7.1.130
  a lipid A disaccharide + ATP = a lipid IVA + ADP + H(+) [RHEA:67840]
  Evidence for the pathway: by sequence model
